(6Z,9Z,12Z,15Z,18Z,21Z)-tetracosahexaenoyl-CoA + O2 = (2E,6Z,9Z,12Z,15Z,18Z,21Z)-tetracosaheptaenoyl-CoA + H2O2
Rhea reaction RHEA:39119

Left side:
- (6Z,9Z,12Z,15Z,18Z,21Z)-tetracosahexaenoyl-CoA [(6Z,9Z,12Z,15Z,18Z,21Z)-tetracosahexaenoyl-CoA(4−)]: CHEBI:74086; formula C45H66N7O17P3S, charge -4; SMILES CC/C=C\C/C=C\C/C=C\C/C=C\C/C=C\C/C=C\CCCCC(=O)SCCNC(=O)CCNC(=O)[C@H](O)C(C)(C)COP(=O)([O-])OP(=O)([O-])OC[C@H]1O[C@@H](n2cnc3c(N)ncnc32)[C@H](O)[C@@H]1OP(=O)([O-])[O-]
- O2 [dioxygen]: CHEBI:15379; formula O2, charge 0; SMILES O=O
Right side:
- (2E,6Z,9Z,12Z,15Z,18Z,21Z)-tetracosaheptaenoyl-CoA [(2E,6Z,9Z,12Z,15Z,18Z,21Z)-tetracosaheptaenoyl-CoA(4−)]: CHEBI:76360; formula C45H64N7O17P3S, charge -4; SMILES CC/C=C\C/C=C\C/C=C\C/C=C\C/C=C\C/C=C\CC/C=C/C(=O)SCCNC(=O)CCNC(=O)[C@H](O)C(C)(C)COP(=O)([O-])OP(=O)([O-])OC[C@H]1O[C@@H](n2cnc3c(N)ncnc32)[C@H](O)[C@@H]1OP(=O)([O-])[O-]
- H2O2 [hydrogen peroxide]: CHEBI:16240; formula H2O2, charge 0; SMILES OO
Reaction SMILES (left to right): CC/C=C\C/C=C\C/C=C\C/C=C\C/C=C\C/C=C\CCCCC(=O)SCCNC(=O)CCNC(=O)[C@H](O)C(C)(C)COP(=O)([O-])OP(=O)([O-])OC[C@H]1O[C@@H](N2C=NC3=C2N=CN=C3N)[C@H](O)[C@@H]1OP(=O)([O-])[O-].O=O>>CC/C=C\C/C=C\C/C=C\C/C=C\C/C=C\C/C=C\CC/C=C/C(=O)SCCNC(=O)CCNC(=O)[C@H](O)C(C)(C)COP(=O)([O-])OP(=O)([O-])OC[C@H]1O[C@@H](N2C=NC3=C2N=CN=C3N)[C@H](O)[C@@H]1OP(=O)([O-])[O-].[H]OO[H]
Status: approved, chemically balanced.
Gene Ontology function: GO:0044535 very-long-chain fatty acyl-CoA oxidase activity
Cross-references: Reactome R-HSA-2066787.2
Specific form of: a very-long-chain 2,3-saturated fatty acyl-CoA + O2 = a very-long-chain (2E)-enoyl-CoA + H2O2 (RHEA:78847)

Enzymes curated in Swiss-Prot (7 proteins, 7 organisms):
- Bos taurus (Bovine): ACOX1, Peroxisomal acyl-coenzyme A oxidase 1 (Q3SZP5; physiological direction left-to-right; by similarity)
- Cavia porcellus (Guinea pig): ACOX1, Peroxisomal acyl-coenzyme A oxidase 1 (Q9Z1N0; physiological direction left-to-right; by similarity)
- Homo sapiens (Human): ACOX1, Peroxisomal acyl-coenzyme A oxidase 1 (Q15067; physiological direction left-to-right; curator inference; PMID:11734571)
- Mus musculus (Mouse): Acox1, Peroxisomal acyl-coenzyme A oxidase 1 (Q9R0H0; physiological direction left-to-right; curator inference; PMID:11855929, PMID:38760332)
- Phascolarctos cinereus (Koala): ACOX1, Peroxisomal acyl-coenzyme A oxidase 1 (Q8HYL8; physiological direction left-to-right; by similarity)
- Pongo abelii (Sumatran orangutan) (Pongo pygmaeus abelii): ACOX1, Peroxisomal acyl-coenzyme A oxidase 1 (Q5RC19; physiological direction left-to-right; by similarity)
- Rattus norvegicus (Rat): Acox1, Peroxisomal acyl-coenzyme A oxidase 1 (P07872; physiological direction left-to-right; by similarity)

Literature: PMID:10903473
